Curated chemical-gene interactions, Comparative Toxicogenomics Database
Organism: Rattus norvegicus

The compound results in increased activity of protein:
- Ggt1, Gpt (PMID 2387028)

Compound: chlorobenzilate (MeSH C004659)
